Nsf (MGI:MGI:104560)
GO-CAM causal activity model. Organism: Mus musculus.

Annotated activities:
- Nsf has ATP hydrolysis activity [PMID 12832401]
- Nsf acts causally upstream of or within potassium ion transport [PMID 8082782]
- Nsf has syntaxin binding [PMID 14755058]